Text mining of the figure suggests these Mus musculus genes: oh, Coch, Hma

Caption: The biosynthetic pathway of MAs in graminaceous plants. SAMS, S-adenosylmethionine synthetase; NAS, nicotianamine synthase; NAAT, nicotianamine aminotransferase; DMAS, deoxymugineic acid synthase; IDS2, iron-deficiency-specific clone no. 2; IDS3, iron-deficiency-specific clone no. 3; NA, nicotianamine; DMA, 2′-deoxymugineic acid; MA, mugineic acid; HMA, 3-hydroxymugineic acid; epiHDMA, 3-epihydroxy-2′-deoxymugineic acid; epiHMA, 3-epihydroxymugineic acid. To date, four other MAs have been identified.
Paper: Recent insights into iron homeostasis and their application in graminaceous crops. Takanori KOBAYASHI, et al. Proc Jpn Acad Ser B Phys Biol Sci. 2010 Nov 11;86(9):900-913. PMC3035920, F1
Pathway figure: Recent insights into iron homeostasis and their application in graminaceous crops
